One subsystem of iAM_Pf480, a genome-scale metabolic model of Plasmodium falciparum 3D7: 31 reactions and 9 genes.
The model file names no subsystems; reactions are grouped by the subsystem or pathway that their identifiers have in BiGG, VMH, KEGG or MetaCyc, so a group may be only a fragment of its pathway.

- Acetyl-CoA + ATP + Bicarbonate → ADP + H+ + Malonyl CoA + Phosphate in the chloroplast. Acetyl-CoA-carboxylase (EC 6.4.1.2), encoded by (HCS2 or ACC) and HCS1.
- Acyl carrier protein + Malonyl CoA ⇌ CoA + Malonyl-[acyl-carrier protein] in the chloroplast. Malonyl-CoA:[acyl-carrier-protein] S-malonyltransferase (EC 2.3.1.85, 2.3.1.86, 2.3.1.0, 2.3.1.39, 2.3.1.-), encoded by MCAT.
- H+ + Malonyl-[acyl-carrier protein] + Octanoyl-ACP (n-C8:0ACP) → 3-Oxodecanoyl-[acyl-carrier protein] + Acyl carrier protein + CO2 in the chloroplast. 3-oxoacyl-[acyl-carrier-protein] synthase (n-C10:0) (EC 2.3.1.86), encoded by FabB/FabF.
- 3-Oxodecanoyl-[acyl-carrier protein] + H+ + NADPH ⇌ (R)-3-Hydroxydecanoyl-[acyl-carrier protein] + NADP+ in the chloroplast. 3-oxoacyl-[acyl-carrier-protein] reductase (n-C10:0) (EC 2.3.1.86, 2.3.1.-, 2.3.1.85, 1.1.1.100), encoded by FabG.
- (R)-3-Hydroxydecanoyl-[acyl-carrier protein] → H2O + Trans-Dec-2-enoyl-[acyl-carrier protein] in the chloroplast. 3-hydroxyacyl-[acyl-carrier-protein] dehydratase (n-C10:0) (EC 2.3.1.85, 4.2.1.58, 4.2.1.60, 2.3.1.86, 4.2.1.61, 4.2.1.59, 2.3.1.-), encoded by FabZ.
- H+ + NADH + Trans-Dec-2-enoyl-[acyl-carrier protein] → Decanoyl-ACP (n-C10:0ACP) + NAD+ in the chloroplast. Enoyl-[acyl-carrier-protein] reductase (NADH) (n-C10:0) (EC 2.3.1.-), encoded by ENR.
- Decanoyl-ACP (n-C10:0ACP) + H+ + Malonyl-[acyl-carrier protein] → 3-Oxododecanoyl-[acyl-carrier protein] + Acyl carrier protein + CO2 in the chloroplast. 3-oxoacyl-[acyl-carrier-protein] synthase (n-C12:0) (EC 2.3.1.86), encoded by FabB/FabF.
- 3-Oxododecanoyl-[acyl-carrier protein] + H+ + NADPH ⇌ (R)-3-Hydroxydodecanoyl-[acyl-carrier protein] + NADP+ in the chloroplast. 3-oxoacyl-[acyl-carrier-protein] reductase (n-C12:0) (EC 2.3.1.86, 2.3.1.-, 2.3.1.85, 1.1.1.100), encoded by FabG.
- (R)-3-Hydroxydodecanoyl-[acyl-carrier protein] → H2O + Trans-Dodec-2-enoyl-[acyl-carrier protein] in the chloroplast. 3-hydroxyacyl-[acyl-carrier-protein] dehydratase (n-C12:0) (EC 2.3.1.85, 4.2.1.58, 4.2.1.60, 2.3.1.86, 4.2.1.61, 4.2.1.59, 2.3.1.-), encoded by FabZ.
- H+ + NADH + Trans-Dodec-2-enoyl-[acyl-carrier protein] → Dodecanoyl-ACP (n-C12:0ACP) + NAD+ in the chloroplast. Enoyl-[acyl-carrier-protein] reductase (NADH) (n-C12:0) (EC 2.3.1.-), encoded by ENR.
- Dodecanoyl-ACP (n-C12:0ACP) + H+ + Malonyl-[acyl-carrier protein] → 3-Oxotetradecanoyl-[acyl-carrier protein] + Acyl carrier protein + CO2 in the chloroplast. 3-oxoacyl-[acyl-carrier-protein] synthase (n-C14:0) (EC 2.3.1.86), encoded by FabB/FabF.
- 3-Oxotetradecanoyl-[acyl-carrier protein] + H+ + NADPH ⇌ (R)-3-Hydroxytetradecanoyl-[acyl-carrier protein] + NADP+ in the chloroplast. 3-oxoacyl-[acyl-carrier-protein] reductase (n-C14:0) (EC 2.3.1.86, 2.3.1.-, 2.3.1.85, 1.1.1.100), encoded by FabG.
- (R)-3-Hydroxytetradecanoyl-[acyl-carrier protein] → H2O + Trans-Tetradec-2-enoyl-[acyl-carrier protein] in the chloroplast. 3-hydroxyacyl-[acyl-carrier-protein] dehydratase (n-C14:0) (EC 2.3.1.85, 2.3.1.86, 4.2.1.61, 4.2.1.59, 2.3.1.-), encoded by FabZ.
- H+ + NADH + Trans-Tetradec-2-enoyl-[acyl-carrier protein] → Myristoyl-ACP (n-C14:0ACP) + NAD+ in the chloroplast. Enoyl-[acyl-carrier-protein] reductase (NADH) (n-C14:0) (EC 2.3.1.-), encoded by ENR.
- H2O + Myristoyl-ACP (n-C14:0ACP) → Acyl carrier protein + H+ + Tetradecanoate (n-C14:0) in the chloroplast. Fatty-acyl-ACP hydrolase (n-C14:0) (EC 3.1.2.14), no gene assigned.
- Acyl carrier protein + Acetyl-CoA ⇌ Acetyl-ACP + CoA in the chloroplast. Beta-ketoacyl-acyl-carrier-protein synthase III (EC 2.3.1.180, 2.3.1.85, 2.3.1.86, 2.3.1.179, 2.3.1.-, 2.3.1.38, 2.3.1.41), encoded by KASIII.
- Acetyl-ACP + H+ + Malonyl-[acyl-carrier protein] → Acyl carrier protein + Acetoacetyl-ACP + CO2 in the chloroplast. 3-oxoacyl-[acyl-carrier-protein] synthase (n-C4 0), encoded by FabB/FabF or KASIII.
- H+ + Malonyl-[acyl-carrier protein] + Myristoyl-ACP (n-C14:0ACP) → 3-Oxohexadecanoyl-[acyl-carrier protein] + Acyl carrier protein + CO2 in the chloroplast. 3-oxoacyl-[acyl-carrier-protein] synthase (n-C16:0) (EC 2.3.1.86), encoded by FabB/FabF.
- 3-Oxohexadecanoyl-[acyl-carrier protein] + H+ + NADPH ⇌ R-3-hydroxypalmitoyl-[acyl-carrier protein] + NADP+ in the chloroplast. 3-oxoacyl-[acyl-carrier-protein] reductase (n-C16:0) (EC 2.3.1.86, 2.3.1.-, 2.3.1.85, 1.1.1.100), encoded by FabG.
- R-3-hydroxypalmitoyl-[acyl-carrier protein] → H2O + Trans-Hexadec-2-enoyl-[acyl-carrier protein] in the chloroplast. 3-hydroxyacyl-[acyl-carrier-protein] dehydratase (n-C16:0) (EC 2.3.1.85, 2.3.1.86, 4.2.1.61, 4.2.1.59, 2.3.1.-), encoded by FabZ.
- H+ + NADH + Trans-Hexadec-2-enoyl-[acyl-carrier protein] → NAD+ + Palmitoyl-ACP (n-C16:0ACP) in the chloroplast. Enoyl-[acyl-carrier-protein] reductase (NADH) (n-C16:0) (EC 1.3.1.9), encoded by ENR.
- H2O + Palmitoyl-ACP (n-C16:0ACP) → Acyl carrier protein + H+ + Hexadecanoate (n-C16:0) in the chloroplast. Fatty-acyl-ACP hydrolase (n-C16:0) (EC 3.1.2.14), no gene assigned.
- Butyryl-ACP (n-C4:0ACP) + H+ + Malonyl-[acyl-carrier protein] → 3-Oxohexanoyl-[acyl-carrier protein] + Acyl carrier protein + CO2 in the chloroplast. 3-oxoacyl-[acyl-carrier-protein] synthase (n-C6:0) (EC 2.3.1.86), encoded by FabB/FabF.
- 3-Oxohexanoyl-[acyl-carrier protein] + H+ + NADPH ⇌ (R)-3-Hydroxyhexanoyl-[acyl-carrier protein] + NADP+ in the chloroplast. 3-oxoacyl-[acyl-carrier-protein] reductase (n-C6:0) (EC 2.3.1.86, 2.3.1.-, 2.3.1.85, 1.1.1.100), encoded by FabG.
- (R)-3-Hydroxyhexanoyl-[acyl-carrier protein] → H2O + Trans-Hex-2-enoyl-[acyl-carrier protein] in the chloroplast. 3-hydroxyacyl-[acyl-carrier-protein] dehydratase (n-C6:0) (EC 2.3.1.85, 4.2.1.58, 2.3.1.86, 4.2.1.59, 2.3.1.-), encoded by FabZ.
- H+ + NADH + Trans-Hex-2-enoyl-[acyl-carrier protein] → Hexanoyl-ACP (n-C6:0ACP) + NAD+ in the chloroplast. Enoyl-[acyl-carrier-protein] reductase (NADH) (n-C6:0) (EC 2.3.1.-), encoded by ENR.
- H+ + Hexanoyl-ACP (n-C6:0ACP) + Malonyl-[acyl-carrier protein] → 3-Oxooctanoyl-[acyl-carrier protein] + Acyl carrier protein + CO2 in the chloroplast. 3-oxoacyl-[acyl-carrier-protein] synthase (n-C8:0) (EC 2.3.1.86), encoded by FabB/FabF.
- 3-Oxooctanoyl-[acyl-carrier protein] + H+ + NADPH ⇌ (R)-3-Hydroxyoctanoyl-[acyl-carrier protein] + NADP+ in the chloroplast. 3-oxoacyl-[acyl-carrier-protein] reductase (n-C8:0) (EC 2.3.1.86, 2.3.1.-, 2.3.1.85, 1.1.1.100), encoded by FabG.
- (R)-3-Hydroxyoctanoyl-[acyl-carrier protein] → H2O + Trans-Oct-2-enoyl-[acyl-carrier protein] in the chloroplast. 3-hydroxyacyl-[acyl-carrier-protein] dehydratase (n-C8:0) (EC 2.3.1.85, 4.2.1.58, 2.3.1.86, 4.2.1.61, 4.2.1.59, 2.3.1.-), encoded by FabZ.
- H+ + NADH + Trans-Oct-2-enoyl-[acyl-carrier protein] → NAD+ + Octanoyl-ACP (n-C8:0ACP) in the chloroplast. Enoyl-[acyl-carrier-protein] reductase (NADH) (n-C8:0) (EC 2.3.1.-), encoded by ENR.
- But-2-enoyl-[acyl-carrier protein] + H+ + NADH → Butyryl-ACP (n-C4:0ACP) + NAD+ in the chloroplast. Enoyl-[acyl-carrier-protein] reductase (NADH) (n-C4:0) (EC 2.3.1.-), encoded by ENR.

Genes: FabZ, FabG, HCS2, ACC, HCS1, FabB/FabF, KASIII, ENR, MCAT

Subsystem: Fatty acid biosynthesis